Aspirin (part 1 of 3)
Homo sapiens, Comparative Toxicogenomics Database, MeSH D001241

Aspirin results in increased expression of mRNA:
- ACAP3, ACIN1, AIF1L, AKT2, ANO9, ASTN2, ATP2A1, AURKA, BBLN, BBOF1, BIRC5, BRD4, CA5BP1, CALM3, CAPSL, CCL19, CCNB1, CCNJ, CD274, CDK19, CDK3, CLIP3, CPNE1, CRACR2B, CREBBP, CSNK2A1, DENND5A, EHMT2, ERCC5, FAM27E3, FAT3, G6PC3, GATD3, HLCS, HMMR, IFT27, KIF21A, LY9, NDST2, ORC4, PCDH17, PITX1, PLA2G6, POLR2A, PSD, RABGGTA, REEP6, RNASE1, RNASE6, RND2, RNF26, SCFD2, SCN1B, SDS, SELENOM, SERPINA3, SLC22A8, SPAG6, STRN4, SUGT1P3, SUMO3, SUN2, TBC1D10B, TCIRG1, TIMM17B, TMED9, TMOD4, TNNI3, TNS3, TOP3B, TP53I13, TRAF6, TRAPPC6A, TRIT1, TRPM4, TSNAX, UBE2K, UBTD1, UNG, USP15, WIF1, ZNF37A, ZNF385A, ZSCAN16 (PMID 11906190)
- ARL6IP5, ARPP19, ATP5F1E, BCAR3, BNIP3L, BTG1, BZW1, CAPN2, CAPZA1, CAPZA2, CHD2, CXCL8, DDX5, DEK, EIF2S2, ELOVL5, ERBIN, EVI2B, FBXL3, FBXO11, GFRA3, GHITM, HDAC4, HNRNPU, IGF2R, IL2RB, IL7R, INSIG1, IRF1, KLRB1, KPNA3, LYN, MED4, MRPL46, NFKBIZ, NR4A3, OSR1, PAG1, PCNP, PDCD10, PMAIP1, PPIG, PSMD12, PUM2, RPL34, RPS27A, SMURF2, STAMBP, TFG, THBS1, TMSB4X, TNFAIP6, TRA2B, UBA2, UBE2A, UBE4A, YWHAQ (PMID 15928584)
- B2M, B4GALT1, CENPS, CSTA, EGFR, HBG2, HDAC1, HSPA1A, IQGAP2, LMO7, MCAM, MOB2, MTA1, NAA38, NME6, PUS1, RAB2A, RPS19, SFTPD, SSR3, VWA1 (PMID 15456535)
- AKT1, APAF1, ATM, CASP8, CFLAR, CHEK2, ERBB2, FAS, MAP2K1, MYC, TERT, TNFRSF10B, TNFRSF1A, TNFRSF25 (PMID 20457246)
- CDKN1A, CKS1B, DDIT3, EEF1A1, GDF15, IL1B, JUN, OAS1, ODC1, PTP4A1, RAC1, RPS16, S100A4 (PMID 14976132)
- BMP6, EREG, IL1A, IL24, MET, SLC7A11, SLPI (PMID 32816093)
- ABCB1, ABCC1, ABCC4, ABCC5 (PMID 21900887)
- AHR, APOA1, PON1 (PMID 18519978)
- BBC3, BCL2L11, BMF (PMID 19936928)
- ABCA1, SCARB1 (PMID 20137092)
- ACADM, CPT1A (PMID 25743752)
- BCL2, BCL2L1 (PMID 17342322)
- GADD45A, XRCC3 (PMID 20514442)
- PPARA, PPARG (PMID 19880272)
- TIMP1, TIMP2 (PMID 18971601)
- ANPEP (PMID 16216591)
- CAPN1 (PMID 19266085)
- CCR3 (PMID 20022477)
- CYSLTR1 (PMID 17641958)
- HSPA7 (PMID 10328874)
- IL4 (PMID 20921925)
- KIF3A (PMID 20922562)
- PLAUR (PMID 16893520)
- PPARD (PMID 15646027)
- PTGS2 (PMID 14742690)
- SAT1 (PMID 16262603)

Aspirin results in decreased expression of mRNA:
- ACIN1, ALDOA, APRT, ASL, ATF4, ATP6V0B, ATP6V0D1, ATRAID, BAP1, BAZ1B, CANX, CAPNS1, CD6, CD74, CD8A, CDC37, CLK2, CLK3, COL7A1, CSF3R, DAP, ELF4, FCER1G, FGR, FLII, FLOT2, FOSB, FPR1, FURIN, GABARAP, GNB2, GNLY, GTPBP2, GUK1, HCK, HCLS1, HCP5, HDGF, HNRNPUL1, ICAM3, IFI30, IL2RG, ILK, IRF9, ITGA5, KAT7, KDM5B, LCK, LILRA2, MADD, MAP2K2, MAP2K5, MAP4K4, MAPKAPK3, MLF2, MMP9, MX1, NINJ1, NKG7, PCBP1, PCSK7, PDLIM7, PEF1, PFN1, PHB2, PI4KB, POR, PPIB, PPP4C, PREP, PTPRCAP, PXN, RHOG, RPN1, S100A11, SDC4, SEC13, SIAH2, SLPI, STAT5B, TACC3, TBL1X, TFE3, TGFB1, TGIF1, TIMP2, TPD52L2, TRAC, TRIM21, TSPAN3, TUBA1A, TYK2, VAMP1, VAV1, VPS4A, WBP2 (PMID 15928584)
- ACTR3, AP2B1, CACNG1, CSNK2A1, DDX18, DLST, EGR4, ELOVL5, GTF2I, IARS1, KCNMB4, KIF20B, MYC, NPEPPS, NPR1, PCSK1, PFKFB3, PICALM, PIK3C2A, PPP1R12A, PPP1R2, PRH2, PSMC6, RALB, SLC16A1, SMC4, STAT3, SUMO1, TAF6, TOB1, TXNRD1, VCL, WARS1 (PMID 11906190)
- BAD, BAX, BRCA1, CCNE1, CDC25A, CDK2, CDK4, CDKN1A, E2F1, EPDR1, ETS2, FOS, GZMA, MDM2, NFKBIA, PIK3R1, RAF1, S100A4 (PMID 20457246)
- ADAMTS1, BTN3A2, COL3A1, FER, FXR2, HNRNPDL, NRCAM, NUBP2, PECAM1, SERPINA3, SERPINB2, SPTAN1, SRPX, TYMP, VCAM1 (PMID 15456535)
- BLMH, CCND3, CDC42, CHMP1A, EZR, GSTO1, HLA-G, HSPA5, ITGB4, JUND, NFKB1, PHB1, SERPINB1 (PMID 14976132)
- ANGPTL3, EHHADH, MTTP (PMID 27089845)
- ABCA1, SCARB1 (PMID 15037193)
- ATR, MAPK12 (PMID 20514442)
- IL6, IL6ST (PMID 19595669)
- BCL2 (PMID 16199534)
- BIRC5 (PMID 17848598)
- CCND1 (PMID 11313997)
- ERBB2 (PMID 19424877)
- FOSL1 (PMID 21721879)
- GFAP (PMID 16516312)
- ICAM1 (PMID 18059344)
- IGF2 (PMID 9399670)
- IL4 (PMID 11238116)
- PTGES (PMID 19880272)
- PTGS1 (PMID 19493461)
- PTGS2 (PMID 16336399)
- TNFAIP6 (PMID 32816093)

Aspirin results in decreased expression of protein:
- CD36, CD40LG, F2R, SELP (PMID 15140583)
- CD151, ITGA2B, PECAM1 (PMID 15381054)
- CCND3, CDK2 (PMID 19908241)
- CMET, MYC (PMID 16878161)
- PPARD, YWHAE (PMID 18678619)
- BAX (PMID 18636671)
- BCL2 (PMID 12490308)
- BIRC5 (PMID 17848598)
- CCND1 (PMID 11313997)
- DIABLO (PMID 15976387)
- ERBB2 (PMID 19424877)
- FOSL1 (PMID 21721879)
- GFAP (PMID 16516312)
- H2AX (PMID 23363784)
- ICAM1 (PMID 18059344)
- LPA (PMID 12194922)
- MCL1 (PMID 19936928)
- OTC (PMID 8295421)
- PPARA (PMID 16816107)
- PTGES (PMID 19880272)
- PTGS2 (PMID 12781040)
- SELL (PMID 12147693)
- XIAP (PMID 19595669)

Aspirin results in increased expression of protein:
- ABCB1, ABCC1, ABCC4, ABCC5 (PMID 21900887)
- ABCA1, SCARB1 (PMID 20137092)
- ACADM, CPT1A (PMID 25743752)
- BAK1, BAX (PMID 11532860)
- CDKN1A, RAC1 (PMID 14976132)
- PPARA, PPARG (PMID 19880272)
- ANPEP (PMID 16216591)
- BCL2 (PMID 18636671)
- CASP3 (PMID 12490308)
- GDF15 (PMID 15180942)
- NFKBIA (PMID 16880202)
- NOS2 (PMID 17218764)
- PLAUR (PMID 16893520)
- PMAIP1 (PMID 19936928)
- PTGS2 (PMID 14742690)
- RB1 (PMID 19908241)
- SELP (PMID 16756193)
- SERPINB5 (PMID 16546864)
- TP53 (PMID 12535653)
- VIP (PMID 14680090)
- XRCC3 (PMID 20514442)

Aspirin results in decreased activity of protein:
- SLC22A11, SLC22A6, SLC22A7, SLC22A9 (PMID 12388633)
- AKR1C1, AKR1C2, AKR1C3 (PMID 19010312)
- PPARA, PPARD, PPARG (PMID 15646027)
- ILK, TCF4 (PMID 11593435)
- PTGS1, PTGS2 (PMID 15843042)
- CDKN1A (PMID 15190207)
- GSK3B (PMID 19966835)
- IKBKB (PMID 16199534)
- MMP9 (PMID 20137092)
- REN (PMID 19805643)

Aspirin results in increased activity of protein:
- AKT1, MAPK1, MAPK3 (PMID 21617849)
- CASP3, CASP8, CASP9 (PMID 11034327)
- ABCB1 (PMID 19840843)
- ANPEP (PMID 16216591)
- HSF1 (PMID 10328874)
- NFKB1 (PMID 16262603)
- PEPD (PMID 16991207)
- PON1 (PMID 18519978)
- SI (PMID 9399670)

Aspirin results in decreased secretion of protein:
- ALB, DCD, FGA, FGB (PMID 17303692)
- MMP2, MMP9 (PMID 18971601)
- IL4 (PMID 11238116)

Aspirin affects the expression of protein:
- CDKN1A (PMID 19212664)
- FAS (PMID 15200494)
- GKN1 (PMID 19145733)
- PRKCB (PMID 17644113)

Aspirin results in increased expression of:
- PPARA, PPARG (PMID 18971601)
- FPR2 (PMID 19597002)
- HMOX1 (PMID 15901601)

Aspirin results in decreased expression of protein modified form:
- MAPK1, MAPK3 (PMID 15447849)
- RB1 (PMID 19908241)
- STAT3 (PMID 19595669)

Aspirin affects the activity of protein:
- AGT (PMID 3189434)
- CYP4A11 (PMID 37499995)
- PPARA (PMID 16816107)

Aspirin results in increased cleavage of protein:
- PARP1, PRKCD (PMID 11228543)
- BID (PMID 15976387)

Aspirin results in increased expression of protein modified form:
- ACACA, PRKAA1 (PMID 25743752)

Aspirin results in increased localization of protein:
- BAX (PMID 11228543)
- RELA (PMID 15188000)

Aspirin results in increased phosphorylation of protein:
- CTNNB1 (PMID 12813129)
- MAPK14 (PMID 14742690)

Aspirin results in decreased activity of protein mutant form:
- G6PD (PMID 5432368)
- PTGS2 (PMID 22245433)

Aspirin affects the expression of mRNA:
- GKN1 (PMID 19145733)
- SCARB1 (PMID 16816107)

Aspirin results in decreased phosphorylation of protein:
- GSK3B (PMID 11593435)
- RPS6 (PMID 23363784)

Aspirin results in decreased expression of:
- MMP2, MMP9 (PMID 18971601)

Aspirin results in increased acetylation of protein:
- PTGS1 (PMID 16484611)
- TP53 (PMID 19212664)

Aspirin results in decreased expression of protein alternative form:
- CD44 (PMID 16878161)

Aspirin affects the methylation of promoter:
- CDH1 (PMID 19184424)

Aspirin results in decreased localization of protein:
- CTNNB1 (PMID 16878161)

Aspirin results in increased ubiquitination of protein:
- CTNNB1 (PMID 16878161)

Aspirin affects the cleavage of protein:
- F2 (PMID 16675000)

Aspirin results in increased degradation of protein:
- NFKBIA (PMID 15188000)

Aspirin analog results in increased expression of protein:
- NGFR (PMID 17447067)

Aspirin analog results in increased activity of protein:
- NQO1 (PMID 23035985)

Aspirin analog results in decreased activity of protein:
- PTGS1 (PMID 16141368)

Aspirin results in decreased degradation of mRNA:
- PTGS2 (PMID 14742690)

Aspirin results in increased susceptibility to protein:
- TNFSF10 (PMID 18483385)

Interactions in context:
- CES1 protein promotes the reaction [Aspirin results in increased expression of ACACA protein modified form] (PMID 25743752)
- ACE polymorphism affects the susceptibility to Aspirin (PMID 18727619)
- Aspirin inhibits the reaction [thrombin receptor-activating peptide SFLLRNPNDKY analog results in increased secretion of ACTB protein] (PMID 17303692)
- ADAM33 SNP affects the susceptibility to Aspirin (PMID 17061022)
- ADORA1 polymorphism affects the susceptibility to Aspirin (PMID 19019667)
- ADORA2A polymorphism affects the susceptibility to Aspirin (PMID 19019667)
- ADORA3 protein affects the susceptibility to Aspirin (PMID 20716228)
- ADRB2 polymorphism affects the susceptibility to Aspirin (PMID 18159608)
- ADRB2 SNP affects the susceptibility to Aspirin (PMID 18379861)
- Aspirin results in decreased phosphorylation of and results in decreased activity of AKT1 protein (PMID 20116423)
- [Troglitazone co-treated with Aspirin] results in decreased expression of AKT1 protein (PMID 19908241)
- [Troglitazone co-treated with Aspirin] results in decreased expression of AKT1 protein modified form (PMID 19908241)
- ALB protein binds to and affects the transport of Aspirin (PMID 8831264)
- Aspirin inhibits the reaction [Adenosine Diphosphate results in decreased secretion of ALB protein] (PMID 17303692)
- Aspirin inhibits the reaction [thrombin receptor-activating peptide SFLLRNPNDKY analog results in increased secretion of ALB protein] (PMID 17303692)
- Aspirin inhibits the reaction [Warfarin binds to ALB protein] (PMID 25499135)
- Aspirin inhibits the reaction [zomepirac glucuronide binds to ALB protein] (PMID 1981713)
- Aspirin promotes the reaction [menadione epoxide analog binds to ALB protein] (PMID 25499135)
- APOE polymorphism affects the susceptibility to Aspirin (PMID 15084783)
- Aspirin inhibits the reaction [APOE gene mutant form promotes the reaction [Arachidonic Acid results in increased abundance of 11-dehydro-thromboxane B2]] (PMID 20530721)
- Aspirin promotes the reaction [Fluorouracil results in increased expression of BAX protein] (PMID 15986848)
- CASP8 affects the reaction [Aspirin results in increased localization of BAX protein] (PMID 15976387)
- Fluorouracil promotes the reaction [Aspirin results in increased expression of BAX protein] (PMID 15986848)
- BBC3 results in increased susceptibility to Aspirin (PMID 19936928)
- Aspirin inhibits the reaction [Methotrexate results in decreased expression of BCL2 protein] (PMID 23799623)
- BCL2 protein inhibits the reaction [Aspirin promotes the reaction [TNFSF10 protein results in increased cleavage of PARP1 protein]] (PMID 16199534)
- BCL2 protein inhibits the reaction [[TNFSF10 protein co-treated with Aspirin] results in increased cleavage of and results in increased activity of CASP3 protein] (PMID 16199534)
- BCL2 protein inhibits the reaction [[TNFSF10 protein co-treated with Aspirin] results in increased cleavage of and results in increased activity of CASP9 protein] (PMID 16199534)
- [Aspirin co-treated with TNFSF10 protein] results in increased cleavage of BID protein (PMID 18483385)
- CASP8 affects the reaction [Aspirin results in increased cleavage of BID protein] (PMID 15976387)
- [Aspirin co-treated with TNFSF10 protein] results in decreased expression of BIRC5 protein (PMID 18483385)
- Aspirin inhibits the reaction [E2F1 protein binds to BIRC5 promoter] (PMID 17848598)
- epoxomicin inhibits the reaction [Aspirin results in decreased expression of BIRC5 protein] (PMID 18483385)
- CACNG6 polymorphism affects the susceptibility to Aspirin (PMID 20860846)
- Aspirin promotes the reaction [NOS3 protein binds to CALM1 protein] (PMID 20705923)
- HDAC3 protein inhibits the reaction [Aspirin promotes the reaction [NOS3 protein binds to CALM1 protein]] (PMID 20705923)
- [Aspirin co-treated with TNFSF10 protein] results in increased cleavage of and results in increased activity of CASP3 protein (PMID 18483385)
- Aspirin inhibits the reaction [Deoxycholic Acid results in increased activity of CASP3 protein] (PMID 17644113)
- Aspirin inhibits the reaction [Etoposide results in increased activity of CASP3 protein] (PMID 21617849)
- Aspirin inhibits the reaction [Hydrogen Peroxide results in increased activity of CASP3 protein] (PMID 14753751)
- Aspirin inhibits the reaction [Methotrexate results in decreased expression of CASP3 protein] (PMID 23799623)
- Aspirin results in increased cleavage of and results in increased activity of CASP3 protein (PMID 11228543, 11532860, 15481331)
- CDKN1A mutant form inhibits the reaction [Aspirin inhibits the reaction [Etoposide results in increased activity of CASP3 protein]] (PMID 21617849)
- [TNFSF10 protein co-treated with Aspirin] results in increased cleavage of and results in increased activity of CASP3 protein (PMID 16199534)
- [Troglitazone co-treated with Aspirin] results in increased cleavage of and results in increased activity of CASP3 protein (PMID 19908241)
- Aspirin inhibits the reaction [Deoxycholic Acid results in increased activity of CASP6 protein] (PMID 17644113)
- Aspirin results in increased cleavage of and results in increased activity of CASP6 protein (PMID 15481331)
- Aspirin results in increased cleavage of and results in increased activity of CASP7 protein (PMID 15481331)
- [Aspirin co-treated with TNFSF10 protein] results in increased activity of CASP8 protein (PMID 21171083)
- [Aspirin co-treated with TNFSF10 protein] results in increased cleavage of and results in increased activity of CASP8 protein (PMID 18483385)
- Aspirin results in increased cleavage of and results in increased activity of CASP8 protein (PMID 15481331)
- [TNFSF10 protein co-treated with Aspirin] results in increased cleavage of CASP8 protein (PMID 16199534)
- Aspirin inhibits the reaction [Deoxycholic Acid results in increased activity of CASP9 protein] (PMID 17644113)
- Aspirin inhibits the reaction [Hydrogen Peroxide results in increased activity of CASP9 protein] (PMID 14753751)
- Aspirin results in increased cleavage of and results in increased activity of CASP9 protein (PMID 15481331)
- [TNFSF10 protein co-treated with Aspirin] results in increased cleavage of and results in increased activity of CASP9 protein (PMID 16199534)
- Aspirin inhibits the reaction [Glucose results in increased expression of CCL2 mRNA] (PMID 16600694)
- Aspirin inhibits the reaction [Glucose results in increased expression of CCL2 protein] (PMID 16600694)
- Aspirin inhibits the reaction [Glucose results in increased secretion of CCL2 protein] (PMID 16600694)
- Aspirin inhibits the reaction [Lipopolysaccharides results in increased secretion of CCL2 protein] (PMID 24211328)
- Aspirin inhibits the reaction [TNF results in increased expression of CCL2 mRNA] (PMID 15136050)
- Aspirin inhibits the reaction [TNF results in increased secretion of CCL2 protein] (PMID 15136050)
- Aspirin inhibits the reaction [Methotrexate results in increased expression of CCNA2 protein] (PMID 23799623)
- Aspirin inhibits the reaction [Troglitazone results in decreased expression of CCNB1 protein] (PMID 19908241)
- Aspirin inhibits the reaction [Smoke analog results in increased expression of CCND1 protein] (PMID 19207549)
- Aspirin inhibits the reaction [TNF protein results in increased expression of CCND1 protein] (PMID 15489888)
- CTNNB1 affects the reaction [Aspirin results in decreased expression of CCND1 protein] (PMID 16878161)
- Aspirin promotes the reaction [Troglitazone results in decreased expression of CCND3 protein] (PMID 19908241)
- Troglitazone promotes the reaction [Aspirin results in decreased expression of CCND3 protein] (PMID 19908241)
- CCR3 gene SNP affects the susceptibility to Aspirin (PMID 20485159)
- CCR3 SNP affects the susceptibility to Aspirin (PMID 18379861)
- CTNNB1 affects the reaction [Aspirin results in decreased expression of CD44 protein alternative form] (PMID 16878161)
- Troglitazone promotes the reaction [Aspirin results in decreased expression of CDK2 protein] (PMID 19908241)
- Aspirin inhibits the reaction [Camptothecin results in increased expression of CDKN1A protein] (PMID 19212664)
- Aspirin promotes the reaction [romidepsin results in increased expression of CDKN1A protein] (PMID 20404564)
- Aspirin results in increased expression of and results in increased phosphorylation of CDKN1A protein (PMID 21617849)
- PTGS1 mutant form inhibits the reaction [Aspirin promotes the reaction [romidepsin results in increased expression of CDKN1A protein]] (PMID 20404564)
- Wortmannin inhibits the reaction [Aspirin results in increased expression of CDKN1A protein] (PMID 21617849)
- [Troglitazone co-treated with Aspirin] results in increased expression of CDKN1B protein (PMID 19908241)
- Aspirin promotes the reaction [CEBPB protein binds to IL4 promoter polymorphism] (PMID 20921925)
- CEP68 SNP affects the susceptibility to Aspirin (PMID 21072201)
- CES1 protein promotes the reaction [Aspirin results in increased expression of PRKAA1 protein modified form] (PMID 25743752)
- CES2 protein affects the hydrolysis of Aspirin (PMID 18983829)
- CES2 protein results in increased hydrolysis of Aspirin (PMID 9300133)
- Aspirin inhibits the reaction [TNF protein results in increased activity of CHUK protein] (PMID 15489888)
- CLC affects the susceptibility to Aspirin (PMID 17941953)
- CTNNB1 affects the reaction [Aspirin results in decreased expression of CMET protein] (PMID 16878161)
- COL26A1 polymorphism affects the susceptibility to Aspirin (PMID 21086123)
- benzyloxycarbonylleucyl-leucyl-leucine aldehyde inhibits the reaction [Aspirin results in increased ubiquitination of CTNNB1 protein] (PMID 16878161)
- CTNNB1 affects the reaction [Aspirin results in decreased expression of MYC protein] (PMID 16878161)
- Lithium Chloride inhibits the reaction [Aspirin results in increased phosphorylation of CTNNB1 protein] (PMID 12813129)
- Aspirin inhibits the reaction [TNF results in increased expression of CX3CL1 mRNA] (PMID 19493461)
- Aspirin inhibits the reaction [TNF results in increased expression of CX3CL1 protein] (PMID 19493461)
- Aspirin inhibits the reaction [thrombin receptor-activating peptide SFLLRNPNDKY analog results in increased secretion of CXCL1 protein] (PMID 17303692)
- Aspirin promotes the reaction [IL1A results in increased expression of CXCL1 mRNA] (PMID 14742690)
- Aspirin inhibits the reaction [Lipopolysaccharides results in increased secretion of CXCL8 protein] (PMID 15379866)
- Aspirin inhibits the reaction [TNF results in increased expression of CXCL8 mRNA] (PMID 15136050)
- Aspirin inhibits the reaction [TNF results in increased secretion of CXCL8 protein] (PMID 15136050)
- CYP2C9 polymorphism affects the susceptibility to Aspirin (PMID 21966608)
- Aspirin inhibits the reaction [IL4 results in increased expression of CYSLTR1 mRNA] (PMID 19767084)
- CYSLTR1 gene SNP affects the susceptibility to Aspirin (PMID 20485159)
- CYSLTR1 SNP affects the susceptibility to Aspirin (PMID 16630147, 18379861)
- CYSLTR2 gene SNP affects the susceptibility to Aspirin (PMID 20485159)
- CYSLTR2 polymorphism affects the susceptibility to Aspirin (PMID 15970796)
- Aspirin inhibits the reaction [thrombin receptor-activating peptide SFLLRNPNDKY analog results in increased secretion of DCD protein] (PMID 17303692)
- [Troglitazone co-treated with Aspirin] results in decreased expression of E2F1 protein (PMID 19908241)
- Aspirin inhibits the reaction [IL1B results in increased activity of EDNRB] (PMID 12126971)
- Aspirin results in decreased phosphorylation of and results in increased expression of EIF4EBP1 protein (PMID 23363784)
- ITGB3 polymorphism affects the reaction [Aspirin affects the cleavage of F2 protein] (PMID 16675000)
- Aspirin inhibits the reaction [Methotrexate results in increased expression of FAS protein] (PMID 23799623)
- Aspirin inhibits the reaction [IL4 results in increased expression of FCER1A mRNA] (PMID 19767084)
- FCER1A gene SNP affects the susceptibility to Aspirin (PMID 20485159)
- FCER1A polymorphism affects the susceptibility to Aspirin (PMID 17125826)
- FCER1G SNP affects the susceptibility to Aspirin (PMID 18534082, 18595682)
- Aspirin inhibits the reaction [thrombin receptor-activating peptide SFLLRNPNDKY analog results in increased secretion of FGA protein] (PMID 17303692)
- Aspirin promotes the reaction [Adenosine Diphosphate results in increased secretion of FGA protein] (PMID 17303692)
- Aspirin inhibits the reaction [Adenosine Diphosphate results in decreased secretion of FGB protein] (PMID 17303692)
- Aspirin inhibits the reaction [thrombin receptor-activating peptide SFLLRNPNDKY analog results in increased secretion of FGB protein] (PMID 17303692)
- Aspirin inhibits the reaction [thrombin receptor-activating peptide SFLLRNPNDKY analog results in increased secretion of FGG protein] (PMID 17303692)
- Aspirin promotes the reaction [Adenosine Diphosphate results in increased secretion of FGG protein] (PMID 17303692)
- Aspirin promotes the reaction [FOSL1 protein binds to PLAUR promoter] (PMID 16893520)
- [Aspirin results in increased abundance of lipoxin A4] which results in increased expression of FPR2 (PMID 19597002)
- FSIP1 SNP affects the susceptibility to Aspirin (PMID 20513247)
- G6PD results in decreased susceptibility to Aspirin (PMID 5432368)
